alpha-L-Fuc-(1->2)-beta-D-Gal-(1->3)-alpha-D-GalNAc-(1->3)-alpha-D-GlcNAc-PP-undecaprenol (cpd47290) in ModelSEED biochemistry

formula C83H136N2O26P2, charge -2, mass 1639.932; SMILES CC(=O)N[C@H]1[C@@H](O[C@H]2[C@H](O)[C@@H](CO)O[C@H](OP(=O)([O-])OP(=O)([O-])OC/C=C(/C)CC/C=C(/C)CC/C=C(/C)CC/C=C(/C)CC/C=C(/C)CC/C=C(/C)CC/C=C(/C)CC/C=C(/C)CC/C=C(/C)CC/C=C(/C)CCC=C(C)C)[C@@H]2NC(C)=O)O[C@H](CO)[C@H](O)[C@@H]1O[C@@H]1O[C@H](CO)[C@H](O)[C@H](O)[C@H]1O[C@@H]1O[C@@H](C)[C@@H](O)[C@@H](O)[C@@H]1O; InChIKey JNHZJPLQKQTBFJ-NZKWRFDTSA-L

Synonyms: alpha-L-fucopyranosyl-(1->2)-beta-D-galactopyranosyl-(1->3)-N-acetyl-alpha-D-galactosaminyl-(1->3)-N-acetyl-alpha-D-glucosaminyl-diphospho-ditrans,octacis-undecaprenol

MetaCyc CPD-24137

Formed in:
- GDP-beta-L-fucose + beta-D-Gal-(1->3)-alpha-D-GalNAc-(1->3)-alpha-D-GlcNAc-PP-Und <=> GDP + H+ + alpha-L-Fuc-(1->2)-beta-D-Gal-(1->3)-alpha-D-GalNAc-(1->3)-alpha-D-GlcNAc-PP-undecaprenol (rxn57922)
- H+ [outside] + alpha-L-Fuc-(1->2)-beta-D-Gal-(1->3)-alpha-D-GalNAc-(1->3)-alpha-D-GlcNAc-PP-undecaprenol [inside] <=> H+ [inside] + alpha-L-Fuc-(1->2)-beta-D-Gal-(1->3)-alpha-D-GalNAc-(1->3)-alpha-D-GlcNAc-PP-undecaprenol [outside] (rxn59319)
Consumed in:
- 2 alpha-L-Fuc-(1->2)-beta-D-Gal-(1->3)-alpha-D-GalNAc-(1->3)-alpha-D-GlcNAc-PP-undecaprenol <=> H+ + Bactoprenyl diphosphate + Salmonella enterica serotype O:13 O antigen (rxn59539)